Candidate Homo sapiens genes, from OCR of the figure and alias matching: IDS, CS, PSPH

Caption: Gene-to-metabolite networks in snapdragon petals. ESTs are represented by gray circles and metabolites by white circles. Red lines indicate positive correlations (r>0.95, p-value<0.05) and blue lines negative correlations (r<0.95, p-value<0.05). Numbers in parentheses describe the numbers of nodes (metabolites or ESTs) being correlated to one or more nodes and the total number of nodes in the pathway.
Paper: Developmental Changes in the Metabolic Network of Snapdragon Flowers. Joëlle K. Muhlemann, et al. PLoS One. 2012;7(7):e40381. PMC3394800, F7
Pathway figure: Developmental Changes in the Metabolic Network of Snapdragon Flowers
